MNXR201431: reaction in the MetaNetX namespace

Reaction: 3-bromo-L-tyrosine + NADPH = NADP(+) + bromide + L-tyrosine
Mass and charge balanced.
Compounds:
- 3-bromo-L-tyrosine (MNXM1369236; chebi:189423), C9H10BrNO3, charge 0, SMILES [NH3+][C@@H](CC1=CC=C(O)C(Br)=C1)C(=O)[O-]
- NADPH (MNXM738702; chebi:57783), C21H26N7O17P3, charge -4, SMILES NC(=O)C1=CN([C@@H]2O[C@H](COP(=O)([O-])OP(=O)([O-])OC[C@H]3O[C@@H](N4C=NC5=C4N=CN=C5N)[C@H](OP(=O)([O-])[O-])[C@@H]3O)[C@@H](O)[C@H]2O)C=CC1
- NADP(+) (MNXM5; chebi:58349), C21H25N7O17P3, charge -3, SMILES NC(=O)C1=CC=C[N+]([C@@H]2O[C@H](COP(=O)([O-])OP(=O)([O-])OC[C@H]3O[C@@H](N4C=NC5=C4N=CN=C5N)[C@H](OP(=O)([O-])[O-])[C@@H]3O)[C@@H](O)[C@H]2O)=C1
- bromide (MNXM740736; chebi:15858), Br, charge -1, SMILES [Br-]
- L-tyrosine (MNXM76; chebi:58315), C9H11NO3, charge 0, SMILES [NH3+][C@@H](CC1=CC=C(O)C=C1)C(=O)[O-]

The same reaction in each source database:
- Rhea 70347: bromide + L-tyrosine + NADP(+) = 3-bromo-L-tyrosine + NADPH
